MXI1
Organism: Homo sapiens
Identifier: P50539
Protein name: Max-interacting protein 1

Regulation collected from pathway and interaction resources:
MAX (Protein max) activates MXI1 [BioGRID, DIP, HINT, HPRD, IntAct, Lit-BM-17, SIGNOR, SPIKE; PMID 15467743, 15548375, 7954804, 10229200, 10593926, 33961781, 9184233, 9528857, 15121849, 15809730, 16189514, 25416956, 20946988, 25609649, 27705803]
MYC (Myc proto-oncogene protein) activates MXI1 [HPRD, SPIKE; PMID 7565735, 17093053]
RPS6KB1 (Ribosomal protein S6 kinase beta-1) inhibits MXI1 [REACH, RLIMS-P, SIGNOR, Sparser; PMID 29507620]
SMC3 (Structural maintenance of chromosomes protein 3) inhibits MXI1 [HPRD, Lit-BM-17, SIGNOR; PMID 9528857]
Signalling regulators without a cited paper, each inhibits MXI1: E2F2, E2F3, E2F4, RB1, RBL1, RBL2 [Wang]
Signalling regulators without a cited paper, each activates MXI1: HIF1A [Wang]
AR (Androgen receptor) regulates transcription of MXI1 [HTRIdb; PMID 20610535]
EPAS1 (Endothelial PAS domain-containing protein 1) regulates transcription of MXI1 [PAZAR; PMID 20061373]
FOXP3 (Forkhead box protein P3) regulates transcription of MXI1 [HTRIdb; PMID 20554955]
MYCN (N-myc proto-oncogene protein) represses transcription of MXI1 [ExTRI, NTNU.Curated, ReMap, TRRUST, DoRothEA confidence A; PMID 24403858]
Transcription factors without a cited paper, each regulates transcription of MXI1: E2F1 [PAZAR, ReMap, RegNetwork, TRED, DoRothEA confidence A]
hsa-miR-155-5p targets the mRNA of MXI1 [miRTarBase; PMID 24376632]
hsa-miR-24-3p targets the mRNA of MXI1 [miRTarBase; PMID 23254855]
hsa-miR-27a* targets the mRNA of MXI1 [miRTarBase; PMID 23254855]
Phosphorylation at Ser160 by RPS6KB1 [REACH, RLIMS-P, SIGNOR, Sparser; PMID 29507620]
Binding partners, no direction known: CALCOCO2 [HuRI, IntAct; PMID 25416956, 32296183]; KRTAP10-8 [HuRI, IntAct; PMID 25416956, 32296183]

Intercellular roles and location: intracellular